4-dimethylallyltryptophan N-methyltransferase
EC 2.1.1.261
Class: Transferases > Transferring one-carbon groups > Methyltransferases
Systematic name: S-adenosyl-L-methionine:4-(3-methylbut-2-enyl)-L-tryptophan N-methyltransferase
Also called: fgaMT (gene name); easF (gene name)

## Reaction
- S-adenosyl-L-methionine + 4-prenyl-L-tryptophan = S-adenosyl-L-homocysteine + 4-prenyl-L-abrine

## Reactions in KEGG
- 4-(3-Methylbut-2-enyl)-L-tryptophan + S-Adenosyl-L-methionine <=> 4-Dimethylallyl-L-abrine + S-Adenosyl-L-homocysteine (R10166)

## Substrates
- S-adenosyl-L-methionine; 4-prenyl-L-tryptophan

## Products
- S-adenosyl-L-homocysteine; 4-prenyl-L-abrine

## Pathways
- Indole alkaloid biosynthesis (map00901)
- Metabolic pathways (map01100)
- Biosynthesis of secondary metabolites (map01110)

## Comment
- The enzyme catalyses a step in the pathway leading to biosynthesis of ergot alkaloids in certain fungi.

## Orthologs
- 4-dimethylallyltryptophan N-methyltransferase (FGAMT, K18884)

## History
- EC 2.1.1.261 created 2012

## References
- Rigbers O and Li SM. Ergot alkaloid biosynthesis in Aspergillus fumigatus. Overproduction and biochemical characterization of a 4-dimethylallyltryptophan N-methyltransferase. J Biol Chem 283:26859-68 (2008) PMID:18678866
